LCLAT1 (Homo sapiens): relations recorded in HumanCyc
The pairs below are inferred automatically from reactions and complexes. Any citations are for those, not for the pair itself.

LCLAT1 catalyses a step that follows the step catalysed by AGK; ENPP2 [PMID 14998370].
LCLAT1 catalyses a step that precedes the step catalysed by AACS [PMID 7061490, 9212163, 9461603, 12623130, 15152008, 15367102 and 11 more]; ABHD14B [PMID 31478652]; ACAA1 [PMID 6766863, 11330072]; ACAA2 [PMID 18371312]; ACAT1 [PMID 5725512, 17371050]; ACAT2 [PMID 15733928]; ACLY [PMID 1371749, 9212163, 9461603, 15152008, 15367102, 16495223 and 15 more]; ACSBG1 [PMID 9212163, 9461603, 10954726, 12975357, 15152008, 15367102 and 10 more]; ACSBG2 [PMID 9212163, 9461603, 10954726, 12975357, 15152008, 15367102 and 10 more]; ACSF3 [PMID 21846720]; ACSL1 [PMID 9212163, 9461603, 10548543, 15152008, 15367102, 16495223 and 10 more]; ACSL3 [PMID 9212163, 9461603, 10548543, 11889465, 12525535, 15152008 and 14 more]; ACSL6 [PMID 9212163, 9461603, 10548543, 15152008, 15367102, 15655248 and 11 more]; ACSM1 [PMID 10434065, 11470804]; ACSM3; ACSM4; ACSM5; ACSM6; ACSS1; ACSS2 [PMID 9212163, 9461603, 10843999, 15152008, 15367102, 16495223 and 8 more]; ACSS3; ALDH1B1; ALDH3A1; ALDH3B1; ALDH3B2.
LCLAT1 catalyses a step that precedes the step catalysed by ALDH6A1 [PMID 1527093, 10947204]; BCKDHA [PMID 2365818, 3718468, 9621512]; BCKDHB [PMID 2365818, 3718468, 9621512]; CPT1A [PMID 9691089]; CPT1B [PMID 9344464]; CPT1C; CPT2 [PMID 1528846]; DBT [PMID 2365818, 3718468, 9621512]; DHTKD1 [PMID 23141293]; DLD [PMID 2365818, 3718468, 9621512]; HADHB [PMID 7639525]; SCP2 [PMID 10706581]; SLC27A2 [PMID 9212163, 9461603, 10198260, 10479480, 10749848, 11980911 and 13 more]; SLC27A4 [PMID 15653672]; SLC27A5 [PMID 9212163, 9461603, 10479480, 10749848, 11980911, 15152008 and 10 more].